Pathway figure: MicroRegulators come of age in senescence
Paper: MicroRegulators come of age in senescence. Myriam Gorospe, et al. Trends Genet. ;27(6):233-241. PMC3110060, Figure 1
Candidate Homo sapiens genes, from OCR of the figure and alias matching: MIR130B, BMI1, ELK1, IRAK1, HMGA2, CDK4, CDK6, SIRT1, CCND1, CCNE2

Caption: Cells progressing to senescence acquire several prominent phenotypes and the levels of many proteins governing each of these phenotypes are influenced by senescence-associated miRNAs. As shown in the light gray boxes, senescent cells have elevated levels of p53 (subject to negative regulation by MCM5, a protein repressed by miR-885-5p), which transcriptionally upregulates miR-34 expression; in turn, miR-34 represses the levels of several proliferative proteins (E2F, c-Myc, cyclins and cdks) and anti-apoptotic proteins (Bcl-2, SIRT1). Senescent cells also have active (hypophosphorylated) RB, resulting from elevated levels of two potent inhibitors of cdks (the RB kinases), p21 (upregulated in part via p53) and p16; a number of miRNAs that reduce p21 and p16 abundance have been reported. Senescence cell-specific gene expression programs are controlled via changes in proteins that modulate gene transcription (via promoter elements or chromatin remodeling) like Bmi-1, HMGA2, RARγ, and B-Myb, and proteins that affect gene expression post-transcriptionally like the splicing factor ASF/SF2 and the mRNA-stabilizer and translation regulator HuR; each of these proteins is also subject to control by senescence-associated miRNAs and some of them in turn cross-talk with the p53/p21 pathway (HMGA2 represses p21 transcription) and with the p16/RB pathway (Bmi-1 represses p16 transcription). Importantly, not only are we learning how miRNAs affect senescence, but we are also discovering how senescence factors directly modulate the expression of miRNAs; for example, p53 transcriptionally upregulates miR-34 and RB transcriptionally upregulates miR-29/miR-30. In addition, senescent cells also secrete a distinctive subset of proteins, a feature known as SASP; secretion of some of these factors (e.g., IL-6 and IL-8) is under control of IRAK1, a protein whose levels are reduced by the senescence-associated miR-146. Factors secreted through the SASP, as well as lower integrin β1 activity resulting from higher miR-183 affect ECM function.These pathways and regulatory processes influence key aspects of the senescence phenotype (dark gray). Major downstream consequences of activation of p53/p21 and p16/RB and gene regulatory factors are the inhibition of the cell division machinery and the implementation of senescence-associated gene expression patterns. The p53/p21 and p16/RB pathways elicit cell responses to cell damage by genotoxins and oxidants. The main consequences of the SASP are the secretion of factors that cause inflammation and compromise the integrity of the ECM.
